Relations of Homo sapiens ZFP64 in Comparative Toxicogenomics Database, through Pathway Commons

ZFP64 is affected by 4,4'-sulfonyldiphenol [PMID 31601247]; 5-azacytidine [PMID 17546590]; Aflatoxin B2 alpha [PMID 30157460]; N(alpha)-methyl-L-tryptophan [PMID 31054353]; N,N,N',N'-tetrakis(2-pyridylmethyl)ethylenediamine [PMID 12756304]; all-trans-retinoic acid [PMID 23724009, 33167477]; benzo[a]pyrene [PMID 22316170, 26238291, 30157460]; benzo[a]pyrene diol epoxide I [PMID 26238291]; benzo[e]pyrene [PMID 30157460]; cisplatin [PMID 27392435]; dicrotophos [PMID 28302478]; doxorubicin [PMID 29803840]; entinostat [PMID 27188386]; methapyrilene [PMID 30157460]; ozone [PMID 35430440]; sunitinib [PMID 31533062]; valproic acid [PMID 21427059, 22083351, 23179753, 25979313]; vorinostat [PMID 22083351]; zinc sulfate [PMID 12756304].